Pathway: dUMP biosynthesis
Organism: Salmonella paratyphi A (strain ATCC 9150 / SARB42)

Class: Pyrimidine metabolism

Sub-pathway: dUMP from dCTP (dUTP route)
Step 1 of 2: dCTP deaminase, gene dcd (SPA0745), UniProt Q5PDX5, EC 3.5.4.13
  dCTP + H2O + H(+) = dUTP + NH4(+) [RHEA:22680]
  Function: Catalyzes the deamination of dCTP to dUTP.
  Evidence for the pathway: by sequence model
Step 2 of 2: Deoxyuridine 5'-triphosphate nucleotidohydrolase, gene dut (SPA3583), UniProt Q5PC28, EC 3.6.1.23
  dUTP + H2O = dUMP + diphosphate + H(+) [RHEA:10248]
  Cofactors: Mg(2+)
  Function: This enzyme is involved in nucleotide metabolism: it produces dUMP, the immediate precursor of thymidine nucleotides and it decreases the intracellular concentration of dUTP so that uracil cannot be incorporated into DNA.
  Evidence for the pathway: by sequence model
